D-fructuronate degradation

Organisms with evidence: Thermotoga maritima, Escherichia coli str. K-12 substr. MG1655, Saccharolobus solfataricus P2, Paraglaciecola sp. T6c, Dickeya dadantii 3937, Thermoproteus tenax, Salmonella enterica subsp. enterica serovar Typhimurium str. 14028S
Source: MetaCyc

Reaction steps:
1. D-fructuronate + NADH + H+ <=> D-mannonate + NAD+ (EC 1.1.1.57; MANNONOXIDOREDUCT-RXN)
   enzyme: D-mannonate dehydrogenase [Thermotoga maritima], encoded by uxuB (TM_0068)
   enzyme: D-mannonate oxidoreductase [Escherichia coli], encoded by uxuB (b4323); activated by Zn2+, Mn2+, Mg2+, Ca2+; inhibited by p-chloromercuribenzoate (noncompetitive), ATP (competitive), NAD+ (competitive); located in cytosol
2. D-mannonate => H2O + 2-dehydro-3-deoxy-D-gluconate (EC 4.2.1.8; MANNONDEHYDRAT-RXN)
   enzyme: D-mannonate dehydratase [Escherichia coli], encoded by uxuA (b4322); activated by D-tagaturonate, D-altronate, D-galacturonate, Mn2+, Fe2+, D-glucuronate; inhibited by p-chloromercuribenzoate, mannonic amide (noncompetitive), glucuronamide (noncompetitive), o-phenanthroline, D-gluconate (competitive), D-mannitol (competitive), D-sorbitol (competitive); located in cytosol
   enzyme: D-mannonate dehydratase [Thermotoga maritima], encoded by uxuA (TM_0069)
3. 2-dehydro-3-deoxy-D-gluconate + ATP => H+ + 2-dehydro-3-deoxy-D-gluconate 6-phosphate + ADP (EC 2.7.1.178, 2.7.1.45; DEOXYGLUCONOKIN-RXN)
   enzyme: 2-dehydro-3-deoxygluconokinase [Sulfolobus solfataricus], encoded by kdgK (SSO3195); cofactors: Mg2+
   enzyme: 2-dehydro-3-deoxygluconate kinase [Paraglaciecola sp. T6c], encoded by kdgK (Patl_1969)
   enzyme: 2-dehydro-3-deoxy-D-gluconate kinase [Dickeya dadantii], encoded by kdgK (Dda3937_02001)
   enzyme: 2-keto-3-deoxy-gluconate kinase, gene not recorded
   enzyme: 2-keto-3-deoxygluconate kinase [Thermotoga maritima], encoded by kdgK (Q9WXS2)
   enzyme: 2-dehydro-3-deoxygluconokinase [Escherichia coli], encoded by kdgK (b3526); cofactors: Mn2+; located in cytosol
   enzyme: 2-dehydro-3-deoxygluconokinase [Thermoproteus tenax], encoded by kdgK
4. 2-dehydro-3-deoxy-D-gluconate 6-phosphate => D-glyceraldehyde 3-phosphate + pyruvate (EC 4.1.2.55, 4.1.2.14; KDPGALDOL-RXN)
   enzyme: 2-keto-3-deoxygluconate 6-phosphate aldolase [Escherichia coli], encoded by eda (b1850); inhibited by D-glyceraldehyde 3-phosphate (competitive), D-gluconate 6-phosphate (competitive); located in cytosol
   enzyme: 2-dehydro-3-deoxy-D-gluconate-6-phosphate aldolase [Dickeya dadantii], encoded by kdgA (Dda3937_03573)
   enzyme: 2-dehydro-3-deoxy-phosphogluconate aldolase [Salmonella enterica subsp. enterica serovar Typhimurium str. 14028S], encoded by dgaF (STM14_4543)
   enzyme: 2-dehydro-3-deoxy-phosphogluconate aldolase [Thermotoga maritima], encoded by TM0066 (Q9WXS1)
   enzyme: 2-dehydro-3-deoxy-phosphogluconate aldolase [Paraglaciecola sp. T6c], encoded by eda (Patl_0974)
   enzyme: 2-dehydro-3-deoxy-D-gluconate-6-phosphate D-glyceraldehyde-3-phosphate-lyase (pyruvate-forming), gene not recorded (protein 2-keto-3-deoxy-(6-phospho)-gluconate aldolase subunit)
   enzyme: 2-dehydro-3-deoxy-phosphogluconate aldolase [Thermoproteus tenax], encoded by kdgA

Genes (7): uxuB, uxuA, kdgK, eda, kdgA, dgaF, TM0066

Identifier: PWY-7242
Pathway class: Uronic Acid Degradation
Part of: superpathway of beta-D-glucuronosides degradation; superpathway of microbial D-galacturonate and D-glucuronate degradation
Linked pathways: D-glyceraldehyde 3-phosphate -> glycolysis I (from glucose 6-phosphate); pyruvate -> pyruvate decarboxylation to acetyl CoA I; D-fructuronate -> beta-D-glucuronide and D-glucuronate degradation
Expected taxonomic range: Bacteria
